Regulator: NTRK2
Type: protein
Organism: Homo sapiens
Identifier: Q16620
Protein name: BDNF/NT-3 growth factors receptor

Targets:
NTRK2 up-regulates FYN by binding. PMID 9648856
NTRK2 up-regulates NCK2 by binding. PMID 12074588
NTRK2 up-regulates SHC3 by binding. PMID 9507002
NTRK2 up-regulates the activity of FRS3 by phosphorylation at Tyr455, Tyr417. PMID 11432792
NTRK2 up-regulates the activity of NTRK2 by phosphorylation at Tyr516, Tyr702, Tyr817. PMID 10533983
NTRK2 up-regulates the activity of PLCG1 by phosphorylation. PMID 20445044
NTRK2 up-regulates the activity of SHC3 by phosphorylation at Tyr218, Tyr301, Tyr283, Tyr219. PMID 11791173
NTRK2 up-regulates the activity of VAV2 by phosphorylation. PMID 21880903
NTRK2 down-regulates KCNA3 by phosphorylation at Tyr162, Tyr161, Tyr163. PMID 19166614
NTRK2 acts, with unknown effect, on NTRK2 by phosphorylation at Tyr706, Tyr707. PMID 10533983